docosahexaenoate biosynthesis III (6-desaturase, mammals)

Organisms with evidence: Homo sapiens, Pavlova sp. CCMP459, Diacronema viridis, Marchantia polymorpha
Source: MetaCyc
The source copy stores no step order; order and directions below are inferred from shared metabolites.

Identifier: PWY-7606
Pathway class: Docosahexaenoate Biosynthesis
Expected taxonomic range: Metazoa; Eukaryota

Reaction steps:
1. malonyl-CoA + (5Z,8Z,11Z,14Z,17Z)-icosapentaenoyl-CoA + H+ => (5Z,8Z,11Z,14Z,17Z)-3-oxodocosapentaenoyl-CoA + coenzyme A + CO2 (EC 2.3.1.-; RXN-13442)
   enzyme: 3-oxo-icosapentaenoyl-CoA synthase [Homo sapiens], encoded by ELOVL5 (PRO0530); located in membrane
   enzyme: 3-oxo-docosapentaenoyl-CoA synthase [Pavlova sp. CCMP459], encoded by ELO (Q5QEX8)
   enzyme: 3-oxo-docosapentaenoyl-CoA synthase [Pavlova viridis], encoded by ELKJ (B2BE69)
   enzyme: 3-oxo-icosatrienoyl-CoA synthase [Marchantia polymorpha], encoded by ELO2 (Q2PEN5)
   enzyme: 3-oxo-docosapentaenoyl-CoA synthase [Homo sapiens], encoded by ELOVL2 (Q9NXB9); located in endoplasmic reticulum membrane, endoplasmic reticulum
2. (5Z,8Z,11Z,14Z,17Z)-3-oxodocosapentaenoyl-CoA + NAD(P)H + H+ => (3R,5Z,8Z,11Z,14Z,17Z)-3-hydroxydocosapentaenoyl-CoA + NAD(P)+ (EC 1.1.1.330; RXN-13443)
   enzyme: 3-oxodocosapentaenoyl-CoA reductase [Homo sapiens], encoded by HSD17B12 (Q53GQ0); located in endoplasmic reticulum membrane, endoplasmic reticulum
3. (3R,5Z,8Z,11Z,14Z,17Z)-3-hydroxydocosapentaenoyl-CoA => (2E,7Z,10Z,13Z,16Z,19Z)-docosahexaenoyl-CoA + H2O (EC 4.2.1.134; RXN-13444)
   no enzyme is linked to this step in the database
4. (2E,7Z,10Z,13Z,16Z,19Z)-docosahexaenoyl-CoA + a reduced unknown electron carrier => (7Z,10Z,13Z,16Z,19Z)-docosapentaenoyl-CoA + an oxidized unknown electron carrier (EC 1.3.1.93; RXN-13445)
   no enzyme is linked to this step in the database
5. malonyl-CoA + (7Z,10Z,13Z,16Z,19Z)-docosapentaenoyl-CoA + H+ => (9Z,12Z,15Z,18Z,21Z)-3-oxotetracosapentaenoyl-CoA + coenzyme A + CO2 (EC 2.3.1.-; RXN-16082)
   enzyme: 3-oxo-tetracosapentaenoyl-CoA synthase [Homo sapiens], encoded by ELOVL2 (Q9NXB9); located in endoplasmic reticulum membrane, endoplasmic reticulum
6. (9Z,12Z,15Z,18Z,21Z)-3-oxotetracosapentaenoyl-CoA + NADPH + H+ => (3R,9Z,12Z,15Z,18Z,21Z)-3-hydroxytetracosapentaenoyl-CoA + NADP+ (EC 1.1.1.330; RXN-16129)
   no enzyme is linked to this step in the database
7. (3R,9Z,12Z,15Z,18Z,21Z)-3-hydroxytetracosapentaenoyl-CoA => (2E,9Z,12Z,15Z,18Z,21Z)-tetracosahexaenoyl-CoA + H2O (EC 4.2.1.134; RXN-16130)
   enzyme: enoyl-CoA hydratase (peroxisomal multifunctional enzyme type 2), gene not recorded
8. (2E,9Z,12Z,15Z,18Z,21Z)-tetracosahexaenoyl-CoA + NADPH + H+ => (9Z,12Z,15Z,18Z,21Z)-tetracosapentaenoyl-CoA + NADP+ (EC 1.3.1.93; RXN-16131)
   no enzyme is linked to this step in the database
9. (9Z,12Z,15Z,18Z,21Z)-tetracosapentaenoyl-CoA + oxygen + 2 ferrocytochrome b5 + 2 H+ => (6Z,9Z,12Z,15Z,18Z,21Z)-tetracosahexaenoyl-CoA + 2 H2O + 2 ferricytochrome b5 (EC 1.14.19.3; RXN-16132)
   enzyme: tetracosapentaenoyl-CoA 6-desaturase [Homo sapiens], encoded by FADS2 (O95864); located in endoplasmic reticulum membrane, plasma membrane (sensu Animalia)
10. (6Z,9Z,12Z,15Z,18Z,21Z)-tetracosahexaenoyl-CoA + oxygen => (2E,6Z,9Z,12Z,15Z,18Z,21Z)-tetracosaheptaenoyl-CoA + hydrogen peroxide (EC 1.3.3.6; RXN-16134)
   enzyme: (6Z,9Z,12Z,15Z,18Z,21Z)-tetracosahexaenoyl-CoA oxidase [Homo sapiens], encoded by ACOX1 (Q15067); cofactors: FAD; located in peroxisome
11. (2E,6Z,9Z,12Z,15Z,18Z,21Z)-tetracosaheptaenoyl-CoA + H2O <=> (3S,6Z,9Z,12Z,15Z,18Z,21Z)-3-hydroxytetracosahexaenoyl-CoA (EC 4.2.1.17; RXN-16135)
   enzyme: (2E,6Z,9Z,12Z,15Z,18Z,21Z)-tetracosaheptaenoyl-CoA hydratase [Homo sapiens], encoded by EHHADH (Q08426); located in peroxisome
12. (3S,6Z,9Z,12Z,15Z,18Z,21Z)-3-hydroxytetracosahexaenoyl-CoA + NAD+ => (6Z,9Z,12Z,15Z,18Z,21Z)-3-oxotetracosahexaenoyl-CoA + NADH + H+ (EC 1.1.1.-; RXN-16136)
   enzyme: (3S)-hydroxy-(6Z,9Z,12Z,15Z,18Z,21Z)-tetracosahexaenoyl-CoA dehydrogenase [Homo sapiens], encoded by EHHADH (Q08426); located in peroxisome
13. (6Z,9Z,12Z,15Z,18Z,21Z)-3-oxotetracosahexaenoyl-CoA + coenzyme A => (4Z,7Z,10Z,13Z,16Z,19Z)-docosahexaenoyl-CoA + acetyl-CoA (EC 2.3.1.16; RXN-16137)
   no enzyme is linked to this step in the database
14. (4Z,7Z,10Z,13Z,16Z,19Z)-docosahexaenoyl-CoA + a glycerolipid <=> a [glycerolipid]-(4Z,7Z,10Z,13Z,16Z,19Z)-docosahexaenoate + coenzyme A (EC 2.3.1.-; RXN-16103)
   no enzyme is linked to this step in the database

Genes (9): ELOVL5, ELO, ELKJ, ELO2, ELOVL2, HSD17B12, FADS2, ACOX1, EHHADH
